Caption: Schematic figure summarizing the critical roles of sperm-specific NHEs and CatSper. Upon ejaculation, sperm stored in the male reproductive tract enter the uterine cavity where they experience a natural decrease of pH and HCO3−. Normally, sperm adapt quickly to the environment of the female reproductive tract, particularly via Na+/H+ exchangers that are localized to the principal piece of of the sperm flagellum. However, in spermNHE-null and Nha1/2-null mice, sperm show attenuated sAC-cAMP signalling and reduced motility, resulting in failure of movement towards the ampulla of the uterine tubes to fertilize eggs. The increase in pHi activates a sperm-specific Ca2+ permeable channel complex known as CatSper, which allows an intracellular Ca2+ increase and activation of the Ca2+/CaM/kinase signalling pathway essential for hyperactivation
Paper: The control of male fertility by spermatid-specific factors: searching for contraceptive targets from spermatozoon's head to tail. Su-Ren Chen, et al. Cell Death Dis. 2016 Nov;7(11):e2472. PMC5260884, F5
Pathway figure: Schematic figure summarizing the critical roles of sperm-specific NHEs and CatSper
